all-trans-dodecaprenyl diphosphate (cpd25776) in ModelSEED biochemistry

formula C60H98O7P2, charge -2, mass 994.0; SMILES CC(C)=CCC/C(C)=C/CC/C(C)=C/CC/C(C)=C/CC/C(C)=C/CC/C(C)=C/CC/C(C)=C/CC/C(C)=C/CC/C(C)=C/CC/C(C)=C/CC/C(C)=C/CC/C(C)=C/COP(=O)([O-])OP(=O)([O-])O; InChIKey WURMRKUXTPWSRM-GNZYJLLNSA-L

Synonyms: all-trans-dodecaprenyl pyrophosphate(3-); dodecaprenyl diphosphate

MetaCyc CPD-9650; ChEBI 84602

Formed in:
- 9 Isopentenyldiphosphate + Farnesyldiphosphate => 9 PPi + all-trans-dodecaprenyl diphosphate (rxn25384, EC 2.5.1.-)
Consumed in:
- H+ + 1-4-Dihydroxy-2-naphthoate + all-trans-dodecaprenyl diphosphate => CO2 + PPi + demethylmenaquinol-12 (rxn21348, EC 2.5.1.74)